C-1027 biosynthetic gene cluster (DoBISCUIT) (part 1 of 4)

Organism: Streptomyces globisporus; strain C-1027

Genes, in cluster order
- C1027_00010 (AY048670 658-8, -): hypothetical protein. 5.4 hypothetical protein
- C1027_00020 (AY048670 1478-930, -): hypothetical protein. 5.4 hypothetical protein
  note: ORF(-6)
  PMID 12183628: Biosynthesis of the enediyne antitumor antibiotic C-1027. (Science. , 2002) Curator's comment: C-1027の生合成遺伝子クラスターの報告 このORF(-6)は、C-1027生合成遺伝子クラスターと一緒に取得された配列。特にふれていない。
- C1027_00030 (AY048670 2713-1649, -): hypothetical protein. 5.4 hypothetical protein
  note: Orf(-5)
  PMID 12183628: Biosynthesis of the enediyne antitumor antibiotic C-1027. (Science. , 2002) Curator's comment: C-1027の生合成遺伝子クラスターの報告 このORF(-5)の遺伝子欠損は、C-1027生合成に影響を及ぼさなかった。
- C1027_00040 (AY048670 3237-2851, -): hypothetical protein. 5.4 hypothetical protein
  note: ORF(-4); similar to SCP1
  PMID 12183628: Biosynthesis of the enediyne antitumor antibiotic C-1027. (Science. , 2002) Curator's comment: C-1027の生合成遺伝子クラスターの報告 ORF(-4)は、C-1027生合成遺伝子クラスターと一緒に取得された配列。特にふれていない。
- C1027_00050 (AY048670 4971-3442, -): hypothetical protein. 5.4 hypothetical protein
  note: ORF(-3); similar to SCP1
  PMID 12183628: Biosynthesis of the enediyne antitumor antibiotic C-1027. (Science. , 2002) Curator's comment: C-1027の生合成遺伝子クラスターの報告 このORF(-3)の遺伝子欠損は、C-1027生合成に影響を及ぼさなかった。
- sgcB1 (C1027_00060, AY048670 5982-7478, +): hypothetical protein. 5.4 hypothetical protein
  note: ORF(-2)
  PMID 12183628: Biosynthesis of the enediyne antitumor antibiotic C-1027. (Science. , 2002) Curator's comment: C-1027の生合成遺伝子クラスターの報告 Orf(-3)の欠損株はC-1027産生に影響を及ぼさなかったことから、SgcB1-SgcR3を生合成クラスタ−と提案している。 このORFは機能解析されていない。
- sgcB2 (C1027_00070, AY048670 9927-7573, -): putative UvrA-like protein. 4.4 resistance
  note: ORF(-1)
  PMID 12183628: Biosynthesis of the enediyne antitumor antibiotic C-1027. (Science. , 2002) Curator's comment: C-1027の生合成遺伝子クラスターの報告 Fig.2にてcluster内に表示されているのみ Related Reference ACC Q54827 NITE Adria_00370 PmId PMID 8655504: The Streptomyces peucetius drrC gene encodes a UvrA-like protein involved in daunorubicin resistance and production. (J Bacteriol. , 1996) PMID 9835035: The DrrC protein of Streptomyces peucetius, a UvrA-like protein, is a DNA-binding protein whose gene is induced by daunorubicin. (FEMS Microbiol Lett. , 1998) Curator's comment: Streptomyces peucetius_drrC Daunorubicin resistance protein [PMID: 8655504] DrrCはDNAの除去修復に関連するE.coli_UvrAに強いAA配列類似あり。 S.lividansへのdrrC導入はdaunorubicin (DNR)抵抗性を与える。 DNR and doxorubicin (DXR) antiporterによって抵抗性をもたらすDrrABのシステムと異なり、たぶんゲノムDNAへのDNR and DXRの結合を抑制または不安定化をしうる。 -- 同じ著者らの続報 [PMID: 9835035] E.coliで発現して得たDrrCは、ATPとDNRの存在下でのみ、DNR産生遺伝子のpromoter領域を含むDNA segmentを結合。 S.peucetiusにおけるDrrCの出現はDNR産生の開始と同時に起こり、drrC geneはDNRによって誘導される。 DnrN and DnrI regulatory proteinsはdrrC発現のために必要。 DrrAは、DrrCと同じ様式で調節された。 -- 参考[PMID: 20158521] この論文での実験にdrrCは絡んでいないが、総合的なFigあり。 細胞内DNR濃度が上昇したときに、DNR biosynthetic genes and resistance genesのactivatorであるDnrIのpromoter領域へfeedback阻害のために結合したDNR(本来はDnrNが結合)を、再活性化のために離すことに関連しているのではないかと言っている。
- sgcB3 (C1027_00080, AY048670 11349-9982, -): putative transporter. 4.3 transport
  note: ORF0
  PMID 12183628: Biosynthesis of the enediyne antitumor antibiotic C-1027. (Science. , 2002) Curator's comment: C-1027の生合成遺伝子クラスターの報告 Fig.2にてcluster内に表示されているのみ。 特にふれていない。 Related Reference ACC Q9SUQ7 PmId Curator's comment: Arabidopsis thaliana_CHX17 Putative Na+/H+-exchanging protein [27%id, 2e-34] [PMID:15341627] expression studies, and phenotypic analysis of knockout mutantsを行いAtCHX17の機能解析をしている。 K(+)の獲得と恒常性に関与することを示した。 [PMID:17133624] Arabidopsis thaliana由来のAtCHX17 cDNAは、S. cerevisiae cellsのkha1Delta mutationのphenotypeを相補した。 AtCHX17はcation/H(+) antiporterの機能を持つことが明らかになった。 ACC P40309 PmId PMID 9811642: ( , ) Curator's comment: Saccharomyces cerevisiae_KHA1 K(+)/H(+) antiporter 1 [26%id, 3e-32] [PMID:9811642] Kha1がK(+)/H(+) antiporter であると証明。 [PMID:15659172] kha1 deletion mutant作製。Kha1 proteinの主な機能は以前報告したplasma membraneを介したpotassium effluxではなかったが、ion homeostasisやpH controlに関与していることを示した。 Family/Domain FD IPR006153 Curator's comment: [IPR006153] Cation/H+ exchanger (Domain)
- sgcC3 (C1027_00090, AY048670 12835-11351, -): FADH2-dependent (S)-beta-tyrosyl-PCP halogenase. two-component system (S)-3-chloro-4,5-dihydroxy-beta-phenylalanine; 3.4 other modification
  note: ORF11
  PMID 12183628: Biosynthesis of the enediyne antitumor antibiotic C-1027. (Science. , 2002) PMID 16104723: Biosynthesis of the beta-amino acid moiety of the enediyne antitumor antibiotic C-1027 featuring beta-amino acyl-S-carrier protein intermediates. (J Am Chem Soc. , 2005) PMID 17887753: Regiospecific chlorination of (S)-beta-tyrosyl-S-carrier protein catalyzed by SgcC3 in the biosynthesis of the enediyne antitumor antibiotic C-1027. (J Am Chem Soc. , 2007) Curator's comment: [PMID:12183628] C-1027の生合成遺伝子クラスターの報告 sgcC to sgcC6, encoding beta-amino biosynthesis. halogenase(SgcC3)としている。 機能解析はしていない。 [PMID:16104723] C-1027のbeta-amino acid moiety生合成の報告 SgcC2のFT-MSの結果と、SgcC1のアミノ酸依存性のATP-[32P]PPi exchange dataは、SgcC1が(S)-beta-tyrosine特異的なadenylation enzymeで、SgcCとSgcC3はbeta-aminoacyl-S-SgcC2を基質として利用すると示した。 また、sgcC3,sgcCの各欠損株の産物より、SgcC3はSgcCよりも前に働くと推定している。 [PMID:17887753] SgcC3の機能解析 SgcC3 は、L-alpha-tyrosineから合成される(S)-3-chloro-4,5-dihydroxy-β-phenylalanine moietyの生合成において3番目のenzymatic transformationを触媒する事を明らかにした。 SgcC3はflavin reductase component(sgcE6)からreduced flavin(FADH2)を得てtwo-component systemとして機能し、SgcC2につながれた基質のchlorinationとbrominationを行うことを示した。
- sgcA1 (C1027_00100, AY048670 13012-14079, +): glucose-1-phosphate thymidylyltransferase dTDP-glucose synthase. deoxy aminosugar; 2.3 modification addition of sugar moiety; EC 2.7.7.24
  note: ORF10
  PMID 12183628: Biosynthesis of the enediyne antitumor antibiotic C-1027. (Science. , 2002) PMID 14987060: Biochemical characterization of the SgcA1 alpha-D-glucopyranosyl-1-phosphate thymidylyltransferase from the enediyne antitumor antibiotic C-1027 biosynthetic pathway and overexpression of sgcA1 in Streptomyces globisporus to improve C-1027 production. (J Nat Prod. , 2004) Curator's comment: [PMID:12183628] C-1027の生合成遺伝子クラスターの報告 sgcA to sgcA6, encoding deoxyaminosugar biosynthesis. 機能解析はしていない。 thymine diphosphate(TDP)-glucose synthetase(SgcA1)としている。 [PMID:14987060] SgcA1の機能解析報告  大腸菌にてsgcA1を過剰発現させ、精製し、生化学的(分子量,pH依存性,金属イオン要求性,基質特異性)および酵素学的解析を行った。 精製酵素はalpha-D-glucopyranosyl-1-phosphate thymidylyltransferaseとして特徴付けられ、sgcA1の過剰発現株はC-1027の生産量が改善した。
- cagA (C1027_00110, AY048670 14643-14212, -): C-1027 apoprotein. 3.4 other modification
  note: CagA
  PMID 12183628: Biosynthesis of the enediyne antitumor antibiotic C-1027. (Science. , 2002) Curator's comment: Streptomyces globisporus_cagA C-1027 apoprotein clusterで登録された配列のエントリ− [PMID:12183628] C-1027の生合成遺伝子クラスターの報告 Fig.2に表示されているが、特に記述なし。 Related Reference ACC Q06110 PmId PMID 1368692: ( , ) PMID 1369059: ( , ) PMID 8373405: ( , ) PMID 19845765: Disruption of cagA, the apoprotein gene of chromoprotein antibiotic C-1027, eliminates holo-antibiotic production, but not the cytotoxic chromophore. (FEMS Microbiol Lett. , 2009) Curator's comment: Streptomyces globisporus_cagA Antitumor antibiotic C-1027 apoprotein C-1027-AG このエントリはcagA単独配列で登録されているIDで、クラスターで登録されているQ79S99とはアミノ酸配列100%一致。 [PMID:1368692] abst only C-1027-AGと呼んでいる。酵素精製後、アミノ酸の同定をしている。 [PMID:1369059] C-1027 apoproteinのcloningとsequence解析 chromophore productionに依存したearly growth phaseでmonocistronicな転写を行う。 142AAをコードするCagAはmatureなCagA apoproteinを産生する為に32AAのlead peptideを切断することにより加工される。 [PMID:8373405] chromophoreとapoprotein間の特異的相互作用 chromophoreとapoproteinが1:1で結合することを確認。 chromophoreが選択的にapoproteinに取り込まれ、apoproteinによってそのDNA切断活性の損失から強く保護される事を証明。 [PMID:none(1999)] Enediyne biosynthesis and self-resistance: a progress report. Bioorg. Chem.27:172-188. クロモフォアプロテインenediynesはアポプロテインがhistoneを切断しDNAを暴露させ、その後chromophoreによりDNAを破壊するという二面攻撃を経由してin vivoで実際に機能しているかもしれないと推測。また、apoproteinが恒常的に発現しており、chromophoreの産生に依存する事から、 chrmophoreは捕捉されており、apoproteinは極端な細胞毒性をもつ天然化合物に対して自己耐性の機能を持つ可能性が推測された。 C1027非生産株の培養液からapoproteinは検出出来なかった(data unpublished)ことか
- sgcA4 (C1027_00120, AY048670 15922-14690, -): putative NDP-hexose C-4 aminotransferase. deoxy aminosugar; 2.3 modification addition of sugar moiety; EC 2.6.1.-
  note: ORF8
  PMID 12183628: Biosynthesis of the enediyne antitumor antibiotic C-1027. (Science. , 2002) Curator's comment: C-1027の生合成遺伝子クラスターの報告 sgcA to sgcA6, encoding deoxyaminosugar biosynthesis. 機能解析はしていない。 amino transferase(SgcA4)としている Related Reference ACC O33942 PmId PMID 9353926: Sequencing and mutagenesis of genes from the erythromycin biosynthetic gene cluster of Saccharopolyspora erythraea that are involved in L-mycarose and D-desosamine production. (Microbiology. , 1997) Curator's comment: Saccharopolyspora erythraea_eryCIV Putative aminotransferase-dehydrase ascarylose生合成の報告に倣って、pyridoxamine-catalysed dehydration and reductionにより3,4-dehydrationをするとしている。deletion mutantでErythromycin C(-OCH3→-OH@C-3)発現。 ACC Q331S0 PmId PMID 17532307: Enzymatic synthesis of dTDP-4-amino-4,6-dideoxy-D-glucose using GerB (dTDP-4-keto-6-deoxy-D-glucose aminotransferase). (Carbohydr Res. , 2007) Curator's comment: Streptomyces sp. KCTC 0041BP_gerB 3,4-dehydratase-like protein Streptomyces sp., GERI-155 = Streptomyces sp. KCTC 0041BP 5つの酵素がglucose-1-phosphate and dTMPから大規模にdTDP-4-amino-4,6-dideoxy-D-glucoseを合成するために使用された。 GerB (dTDP-4-keto-6-deoxy-D-glucose aminotransferase)はdTDP-4-keto-6-deoxy-D-glucoseからのdTDP-4-amino-4,6-dideoxy-D-glucoseの酵素的合成において使用された。
- sgcA5 (C1027_00130, AY048670 16653-15919, -): putative NDP-hexose N,N-dimethyltransferase. deoxy aminosugar; 2.3 modification addition of sugar moiety; EC 2.1.1.-
  note: ORF7
  PMID 12183628: Biosynthesis of the enediyne antitumor antibiotic C-1027. (Science. , 2002) Curator's comment: C-1027の生合成遺伝子クラスターの報告 sgcA to sgcA6, encoding deoxyaminosugar biosynthesis. 機能解析はしていない。 N-methyl transferase(SgcA5)としている Related Reference ACC Q9L4U1 NITE Acla_00260 PmId PMID 11016846: A gene cluster from Streptomyces galilaeus involved in glycosylation of aclarubicin. (Mol Gen Genet. , 2000) PMID 12427929: Characterization of mutations in aclacinomycin A-non-producing Streptomyces galilaeus strains with altered glycosylation patterns. (Microbiology. , 2002) Curator's comment: Streptomyces galilaeus_aknX2 Putative aminomethylase [PMID: 11016846] anthracycline生合成gene clusterの15kb領域をクローニング、特徴づけ。 AknX: Aminomethylase AknXはN-methyltransferasesに約60%の類似を示す。 AknX, Y, Zは糖残基の生合成に関連付けられる。 glycosyltransferase (aknS), aminomethylase (aknX), glucose-1-phosphate thymidylyltransferase (aknY) とunidentified glycosylation functions (aknT and aknV)を含むplasmid pSgs4は、aklavinoneを蓄積するS. galilaeus mutants H063と、rhodinose and deoxyfucose residuesを持つaklavinoneを産生するH054でaclacinomycinsの産生を回復。 ε-rhodomycinone(RHO)を蓄積するS. peucetius mutants M18におけるpSgs4の導入は、 RHO, L-rhamnosyl-RHO, L-daunosaminyl-RHO をもたらす。 glycosyltransferasesに欠損がないRHO蓄積S. peucetius mutants M90へのpSgs4の導入は、 RHO と L-rhamnosyl-RHO をもたらす。 また、aknW, aknX2, aknYとC末を欠いたaknZを含むpSgs44は、H054とH065 mutantを部分的に相補する。 -- [PMID: 12427929] 同じ著者らの続報。 上記論文を引用してFig. 2b(Sg9 gene cluster organization)とTable 4を記載。 Table 4. Putative functions of Sg9 gene p
- sgcA3 (C1027_00140, AY048670 17924-16653, -): putative NDP-hexose C-methyltransferase. deoxy aminosugar; 2.3 modification addition of sugar moiety; EC 2.1.1.-
  note: ORF6
  PMID 12183628: Biosynthesis of the enediyne antitumor antibiotic C-1027. (Science. , 2002) Curator's comment: C-1027の生合成遺伝子クラスターの報告 sgcA to sgcA6, encoding deoxyaminosugar biosynthesis. 機能解析はしていない。 C-methyl transferase(SgcA3)としている Related Reference ACC Q8GHA8 PmId Curator's comment: Streptomyces roseochromogenes subsp. oscitans_cloU C-methyltransferase clorobiocin生合成遺伝子CloUの機能解析 cloU不活性化株は、deoxysugar moietyのC-5位でのaxial methyl groupの欠損を導いた。 deoxysugar moietyのC-5位でのaxial methyl groupを欠損したclorobiocin derivativeのNMR解析により、clorobiocinのdeoxysugar moietyの生合成はdTDP-4-keto-6-deoxyglucose中間体の3,5-epimerizationを経由することを示した。
- sgcF (C1027_00150, AY048670 19188-18031, -): epoxide hydrolase. enediyne core inverting type; 3.4 other modification
  note: ORF17
  PMID 12183628: Biosynthesis of the enediyne antitumor antibiotic C-1027. (Science. , 2002) PMID 19856960: Characterization of the SgcF epoxide hydrolase supporting an (R)-vicinal diol intermediate for enediyne antitumor antibiotic C-1027 biosynthesis. (J Am Chem Soc. , 2009) PMID 23844627: Predictive model for epoxide hydrolase-generated stereochemistry in the biosynthesis of nine-membered enediyne antitumor antibiotics. (Biochemistry. , 2013) Curator's comment: [PMID:12183628](2002) C-1027の生合成遺伝子クラスターの報告 SgcF: epoxide hydrolase 機能解析はしていない。 --- [PMID:19856960](2009) SgcFの機能解析の報告 sgcFはepoxide hydrolases familyが保存するモチーフをほとんど保存しているが、2つの保存されているTyrの1つがTrp236に変異していた。 sgcF不活性株は、C-1027の生産ができず生物活性もなくなったことから不可欠だとしている。 sgcFをcloning,大腸菌にて発現させ精製。精製酵素を用いて、酵素活性を見ている。 カイネティクス解析より、SgcFは(R)-styrene oxideより効率的に(S)-styrene oxideを加水分解することを示した。 エナンチオ特異性的活性により、SgcFは(S)-styrene oxideのC1位をアタックし(R)-1-phenyl-1,2-ethanediolを形成した。また(R)-styrene oxideのC2位をアタックし優先的に(R)-1-phenyl-1,2-ethanediolを形成するが、C1位をアタックすることで(S)-1-phenyl-1,2-ethanediolの形成ができることを示した。 --- [PMID: 23844627](2013) 9員環enediyne抗がん性抗生物質の立体化学は、異なる位置選択性を持つepoxide hydrolasesによってもたらされる。 ・inverting epoxide hydrolases (SgcF) (S)-epoxideを加水分解して(R)-diolを得る。 ・retaining epoxide hydrolases (NcsF2, KedF) (S)-epoxideを加水分解して(S)-diolを得る。 SgcF(W236Y)はretaining activityが3倍に増える。 NcsF2様変異のあるSgcF(W236Y/Q237M)はretaining activityが20倍に増える。 W236に相当する残基を持つepoxide hydrolasesにinverting epoxide hydrolase activityがあることを確認している。 SgcF(W236Y)とSgcF(W236Y/Q237M)はNcsF2様のR選択性になるが、同
- sgcD1 (C1027_00160, AY048670 19924-19262, -): hypothetical protein. 5.4 hypothetical protein
  note: ORF16
  PMID 12183628: Biosynthesis of the enediyne antitumor antibiotic C-1027. (Science. , 2002) Curator's comment: [PMID:12183628] C-1027の生合成遺伝子クラスターの報告 sgcD to sgcD6, encoding benzoxazolinate biosynthesis. 機能解析はしていない。 anthranilate I and II subunits (SgcD and SgcD1)としている。 参照[PMID:18182490] benzoxazolinate生合成に関与するSgcD,SgcGの機能解析 SgcDはコリスミン酸を2-amino-2-deoxyisochorismate(ADIC)へ変換するADIC synthaseとして機能し、その後SgcG(ADIC dehydrogenase)により新規代謝中間体OPAが形成されるとであることが証明されている。この論文内でbenzoxazolinate生合成推定経路が示されているが、それにはSgcD1は示されていない。本文内でもSgcD1については触れていない。
- sgcD (C1027_00170, AY048670 21402-19921, -): 2-amino-2-deoxyisochorismate synthase. benzoxazolinate; 3.4 other modification
  note: ORF15
  PMID 12183628: Biosynthesis of the enediyne antitumor antibiotic C-1027. (Science. , 2002) PMID 18182490: Biosynthesis of the enediyne antitumor antibiotic C-1027 involves a new branching point in chorismate metabolism. (Proc Natl Acad Sci U S A. , 2008) Curator's comment: [PMID:12183628] C-1027の生合成遺伝子クラスターの報告 sgcD to sgcD6が、benzoxazolinate biosynthesisに関与するとしている。 機能解析はしていない。 anthranilate I and II subunits (SgcD and SgcD1)としている。 [PMID:18182490] benzoxazolinate生合成に関与するSgcD,SgcGの機能解析 SgcDをcloning,大腸菌にて発現・精製し活性を調べている。 SgcDは、anthranilate synthase component I (ASI)が持つpyruvate lyase activityを欠いていた。 HPLC解析は、SgcDがコリスミン酸を2-amino-2-deoxyisochorismate(ADIC)のスペクトルを示す産物へと変換させたことを示した。
- sgcD5 (C1027_00180, AY048670 22873-21419, -): putative ligase. benzoxazolinate; 3.4 other modification
  note: ORf14
  PMID 12183628: Biosynthesis of the enediyne antitumor antibiotic C-1027. (Science. , 2002) PMID 18182490: Biosynthesis of the enediyne antitumor antibiotic C-1027 involves a new branching point in chorismate metabolism. (Proc Natl Acad Sci U S A. , 2008) Curator's comment: [PMID:12183628] C-1027の生合成遺伝子クラスターの報告 sgcD to sgcD6, encoding benzoxazolinate biosynthesis. 機能解析はしていない。 CoA ligase (SgcD5)としている。 [PMID:18182490] この論文内でbenzoxazolinate生合成推定経路が示されており、benzoxazolinate moiety生合成の3段階目に関与すると推定している。この論文のdiscussion内で、amide bond formationに関与するORFだと記述している。SgcD5の機能解析はしていない。 Related Reference ACC O33469 PmId PMID 8969218: Molecular cloning and expression in different microbes of the DNA encoding Pseudomonas putida U phenylacetyl-CoA ligase. Use of this gene to improve the rate of benzylpenicillin biosynthesis in Penicillium chrysogenum. (J Biol Chem. , 1996) Curator's comment: Pseudomonas putida_paaK(paaF, pcl) Phenylacetate-coenzyme A ligase (phenylacetyl-CoA ligase) 27%id, 3e-15 phenylacetyl-CoA ligaseをコードするpclをcloningし大腸菌にて発現、 phenylacetyl-CoA ligase activityをみている。 Family/Domain FD IPR000873 Curator's comment: [IPR000873] AMP-dependent synthetase/ligase (Domain)